Curated chemical-gene interactions, Comparative Toxicogenomics Database
Organism: Mus musculus

Interactions in context:
- the compound inhibits the reaction [TNF protein results in increased expression of ICAM1 protein] (PMID 12388057)
- the compound inhibits the reaction [TNF protein results in increased expression of SELE protein] (PMID 12388057)
- the compound inhibits the reaction [TNF protein results in increased expression of VCAM1 protein] (PMID 12388057)

Compound: PR 39 (MeSH C072212)
